MNXR180007: R05397_c

Reaction: NADH (MNXM10) + ADP (MNXM40333) + 3,6-dichlorocatechol (MNXM5500) = 3,6-dichloro-cis-cyclohexa-3,5-diene-1,2-diol (MNXM36140) + NAD(+) (MNXM8)
Not balanced or not checked.
Compounds:
- NADH (MNXM10; chebi:57945), C21H27N7O14P2, charge -2, SMILES NC(=O)C1=CN([C@@H]2O[C@H](COP(=O)([O-])OP(=O)([O-])OC[C@H]3O[C@@H](N4C=NC5=C4N=CN=C5N)[C@H](O)[C@@H]3O)[C@@H](O)[C@H]2O)C=CC1
- ADP (MNXM40333; chebi:456216), C10H12N5O10P2, charge -3, SMILES NC1=NC=NC2=C1N=CN2[C@@H]1O[C@H](COP(=O)([O-])OP(=O)([O-])[O-])[C@@H](O)[C@H]1O
- 3,6-dichlorocatechol (MNXM5500; chebi:77767), C6H3Cl2O2, charge -1, SMILES [O-]C1=C(O)C(Cl)=CC=C1Cl
- 3,6-dichloro-cis-cyclohexa-3,5-diene-1,2-diol (MNXM36140; chebi:28957), C6H6Cl2O2, charge 0, SMILES O[C@@H]1C(Cl)=CC=C(Cl)[C@@H]1O
- NAD(+) (MNXM8; chebi:57540), C21H26N7O14P2, charge -1, SMILES NC(=O)C1=CC=C[N+]([C@@H]2O[C@H](COP(=O)([O-])OP(=O)([O-])OC[C@H]3O[C@@H](N4C=NC5=C4N=CN=C5N)[C@H](O)[C@@H]3O)[C@@H](O)[C@H]2O)=C1
EC numbers: 1.3.1.-

The same reaction in each source database:
- ModelSEED rxn31701 (R05397_c): NAD + 3,6-Dichloro-cis-1,2-dihydroxycyclohexa-3,5-diene = NADH + ADP + 3,6-Dichlorocatechol
